Organism: Saccharomyces cerevisiae S288C
EC: 4.1.2.48
General function: Involved in lyase activity
Specific function: Catalyzes the cleavage of L-allo-threonine and L- threonine to glycine and acetaldehyde

## Reactions
L-Threonine => Acetaldehyde + Glycine
L-Allothreonine => Glycine + Acetaldehyde
L-Threonine => Glycine + Acetaldehyde

## Pathways
glycine metabolism (PW002398); threonine metabolism (PW002401); Glycine, serine and threonine metabolism (ec00260)

## Metabolites
Glycine; Acetaldehyde; L-Threonine; L-Allothreonine

## Gene Ontology
Function: binding; cofactor binding; pyridoxal phosphate binding; catalytic activity; lyase activity
Process: cellular metabolic process; cellular amino acid and derivative metabolic process; cellular amino acid metabolic process; metabolic process

## References
PMID 8132653, PMID 9169868, PMID 9151955, PMID 9163906, PMID 11875433, PMID 14562106, PMID 12872131, PMID 14557538, PMID 18407956

Protein: Low specificity L-threonine aldolase (GLY1, YEL046C, UniProt P37303); also called Low specificity L-TA, TA